Peptidyl-prolyl cis/trans isomerases
Class: enzyme

Members:
FKBP prolyl isomerase 1A: FKBP1A (FKBP prolyl isomerase 1A)
FKBP prolyl isomerase 8: FKBP8 (FKBP prolyl isomerase 8)
FKBP prolyl isomerase 5: FKBP5 (FKBP prolyl isomerase 5)
FKBP prolyl isomerase 4: FKBP4 (FKBP prolyl isomerase 4)
FKBP prolyl isomerase like: FKBPL (FKBP prolyl isomerase like)
peptidylprolyl cis/trans isomerase, NIMA-interacting 1: PIN1 (peptidylprolyl cis/trans isomerase, NIMA-interacting 1)
peptidylprolyl isomerase A: PPIA (peptidylprolyl isomerase A)
peptidylprolyl isomerase D: PPID (peptidylprolyl isomerase D)